Pnldc1 (MGI:MGI:2685159)
GO-CAM causal activity model. Organism: Mus musculus.

Annotated activities:
- Pnldc1 acts causally upstream of or within blastocyst formation [PMID 27869233]